RAC1 signaling pathway
Source: NCI Pathway Interaction Database, through Pathway Commons. Organism: Homo sapiens.
The pairs below are inferred automatically from reactions and complexes. Any citations are for those, not for the pair itself.

Network:
- Ceramide affects MAP3K1 [PMID 7600581, 7600582, 7992057, 8910292, 9305638, 9487126 and 9 more].
- Ca ++ affects CDH1; CTNNA1 [PMID 11809840, 14610057]; CTNNB1 [PMID 11809840, 14610057, 24658506]; PIP5K1C [PMID 7629060, 12925709, 14681219, 17261850, 17538019].
- GTP affects ABI1, WASF2 [PMID 11777939, 12181570, 14765121, 15039778, 15048123, 15657136 and 5 more]; ABI2, WASF1 [PMID 12181570, 19917258]; ARHGAP5 [PMID 16542153, 18948007]; BCAR1 [PMID 10753828, 11369622, 11432831, 12590707, 15728464, 17038317]; BRK1, CYFIP2, NCKAP1 [PMID 11777939, 12181570, 14765121, 15039778, 15048123, 15657136 and 6 more]; CDH1, CTNNB1 [PMID 9694656, 10402472, 10473551, 10629228, 11136230, 11532961 and 11 more]; CRK [PMID 9722546, 11369622, 11432831, 18319399]; CTNNA1 [PMID 9694656, 10473551, 10629228, 11136230, 11532961, 12427869 and 7 more]; IQGAP1 [PMID 9694656, 10473551, 18216334]; IQGAP3 [PMID 17244649]; MAP2K4 [PMID 7600582, 7992057, 8910292, 9305638, 9889102, 10385525 and 10 more]; MAP3K11 [PMID 8910292, 16253996]; MAP3K1 [PMID 7600581, 7600582, 7992057, 8910292, 9305638, 9487126 and 9 more]; MAPK8 [PMID 7600581, 7600582, 7652575, 8805275, 8878481, 8910292 and 43 more]; MAPK9 [PMID 8878481, 9362518, 10318845, 10748139, 11279271, 11389443 and 20 more]; PAK1 [PMID 8107774, 9764820, 10559936, 10791986, 10793146, 11094076 and 16 more]; PAK2 [PMID 7744004, 9535855, 18319301, 19435802, 19628037]; PIP5K1A [PMID 7629060, 10589680, 10679324, 12388770, 12529435, 12730217 and 4 more]; PIP5K1B [PMID 7629060, 10679324, 14681219]; PIP5K1C [PMID 7629060, 12847086, 12925709, 14681219, 17261850, 17538019]; PLCB2 [PMID 1328213, 8316840, 9115251, 9799233, 10212262, 10766244 and 6 more]; STAT3 [PMID 11021801, 17178910]; STAT5A [PMID 17178910].
- sphingosine 1-phosphate affects MAPK8 [PMID 7600581, 7600582, 7652575, 8805275, 8910292, 9108083 and 18 more]; PLCB2 [PMID 9799233, 12657629, 17115053].
- 1,2-dihexadecanoyl-sn-glycerol-3-phosphate affects PIP5K1A [PMID 7629060, 10589680, 10679324, 12388770, 14565977, 14681219 and 1 more].
- ABI1 changes the state of ACTR2, ACTR3, ARPC1B, ARPC2, ARPC3, ARPC4, ARPC5 [PMID 10219243, 10995437, 12181570, 14699061, 15048123, 15657136 and 7 more].
- Each of ABI2, WASF1 changes the state of ACTR2, ACTR3, ARPC1B, ARPC2, ARPC3, ARPC4, ARPC5 [PMID 10219243, 10995437, 12181570, 17164293, 17682062, 19158278 and 1 more].
- Each of BRK1, CYFIP2, NCKAP1, WASF2 changes the state of ACTR2, ACTR3, ARPC1B, ARPC2, ARPC3, ARPC4, ARPC5 [PMID 10219243, 10995437, 12181570, 15048123, 15657136, 17164293 and 5 more].
- CDH1 changes the state of PIP5K1C [PMID 7629060, 14681219, 17261850].
- CRK changes the state of MAP2K4 [PMID 7600582, 7992057, 8910292, 9305638, 9889102, 10385525 and 8 more].
- Each of CTNNA1, CTNNB1 changes the state of PIP5K1C [PMID 7629060, 14681219, 17261850, 17538019].
- LIMK1 changes the state of CFL1 [PMID 8824278, 10436159, 10559936, 10613909, 10644754, 11018042 and 111 more].
- MAP2K3 changes the state of MAPK14 [PMID 7535770, 7592586, 7693711, 7839144, 7914033, 7997261 and 397 more].
- MAP2K4 changes the state of MAPK8 [PMID 7600581, 7600582, 7652575, 7839144, 7992057, 8137421 and 302 more].
- MAP2K6 changes the state of MAPK14 [PMID 7535770, 7592586, 7693711, 7839144, 7914033, 7997261 and 403 more].
- MAP3K1 changes the state of MAP2K4 [PMID 7600582, 7855889, 7992057, 7997270, 8631303, 8910292 and 21 more]; MAP2K7 [PMID 8974401, 9215629, 9312068, 9362518, 9384583, 9564042 and 10 more].
- MAPK8 changes the state of JUN [PMID 1496019, 1922387, 7600582, 7652575, 7737130, 7744008 and 198 more].
- PAK1 changes the state of NCF2 [PMID 10559253, 16099876, 18160398]; RAC1 [PMID 15225553].
- RAC1 changes the state of ABI1, WASF2 [PMID 11777939, 12181570, 14765121, 15039778, 15048123, 15657136 and 5 more]; ABI2, WASF1 [PMID 12181570, 19917258]; ARHGAP5 [PMID 16542153, 18948007]; BCAR1, CRK [PMID 11432831]; BRK1, CYFIP2, NCKAP1 [PMID 11777939, 12181570, 14765121, 15039778, 15048123, 15657136 and 6 more]; CDH1, CTNNB1 [PMID 9694656, 10402472, 10473551, 15263019, 17502486, 19079338 and 1 more]; CTNNA1 [PMID 9694656, 10473551, 17502486, 19079338, 19737400]; IQGAP1 [PMID 9694656, 10473551, 19079338, 19737400]; IQGAP3 [PMID 17244649]; MAP2K4 [PMID 7600582, 7992057, 8910292, 9305638, 9889102, 10385525 and 10 more]; MAP3K1 [PMID 7600581, 7600582, 7992057, 8910292, 9305638, 9487126 and 10 more]; MAPK8 [PMID 7600581, 7600582, 7652575, 8805275, 8878481, 8910292 and 50 more]; MAPK9 [PMID 8878481, 9362518, 10318845, 10748139, 11279271, 11389443 and 20 more]; PAK1 [PMID 8107774, 9764820, 10075701, 10559936, 10791986, 10793146 and 23 more]; PAK2 [PMID 7744004, 9535855, 10075701, 10975528, 11278486, 11804587 and 6 more]; PIP5K1A [PMID 7629060, 10679324, 12529435, 12730217, 14681219, 15142256]; PIP5K1B [PMID 7629060, 10679324, 14681219]; PIP5K1C [PMID 7629060, 14681219, 17261850, 17538019]; PLCB2 [PMID 9799233, 12657629, 17115053]; STAT3 [PMID 11021801, 17178910]; STAT5A [PMID 17178910].
- RACGAP1 changes the state of STAT3 [PMID 11021801, 17178910]; STAT5A [PMID 17178910].
- BCAR1 controls phosphorylation of MAP2K4 [PMID 7600582, 7992057, 8910292, 9305638, 9889102, 10385525 and 7 more]; MAPK8 [PMID 7600581, 7600582, 7652575, 8805275, 8910292, 9108083 and 18 more].
- CRK controls phosphorylation of MAP2K4 [PMID 7600582, 7992057, 8910292, 9305638, 9889102, 10385525 and 7 more]; MAP3K1 [PMID 7600581, 7600582, 7992057, 8910292, 9305638, 9487126 and 9 more]; MAPK8 [PMID 7600581, 7600582, 7652575, 8805275, 8910292, 9108083 and 22 more].
- LIMK1 controls phosphorylation of CFL1 [PMID 8824278, 10436159, 10559936, 10613909, 10644754, 11018042 and 110 more].
- MAP2K4 controls phosphorylation of MAPK8 [PMID 7600581, 7600582, 7652575, 7839144, 7992057, 8137421 and 301 more].
- MAP2K6 controls phosphorylation of MAPK8 [PMID 7600581, 7600582, 7652575, 8805275, 8910292, 9108083 and 23 more].
- MAP2K7 controls phosphorylation of MAPK9 [PMID 8878481, 9162092, 9362518, 10318845, 10748139, 11062067 and 94 more].
- MAP3K1 controls phosphorylation of MAP2K4 [PMID 7600582, 7855889, 7992057, 7997270, 8631303, 8910292 and 21 more]; MAPK8 [PMID 7600581, 7600582, 7652575, 8805275, 8910292, 9108083 and 22 more].
- Each of MAP3K11, PAK2 controls phosphorylation of MAP3K1 [PMID 7600581, 7600582, 7992057, 8910292, 9305638, 9487126 and 9 more].
- MAPK8 controls phosphorylation of ATF2 [PMID 7535770, 7737129, 7737130, 7824938, 9169478, 9317150 and 81 more]; JUN [PMID 1496019, 1922387, 7600582, 7652575, 7737130, 7744008 and 188 more].
- MAPK9 controls phosphorylation of ATF2 [PMID 7535770, 7737129, 7737130, 7824938, 7839144, 9317150 and 82 more]; CTNNB1 [PMID 18423204].
- PAK1 controls phosphorylation of ARHGDIA [PMID 15225553, 18768928, 20028975, 23312004, 23749302, 23911959 and 9 more]; LIMK1 [PMID 10559936, 10652353, 11276226, 11784854, 15660133, 16219803 and 18 more]; MAP2K3, MAP2K6 [PMID 7592586, 11175814, 11238375, 11304531, 11309380, 12213961 and 4 more]; MAP2K4 [PMID 7600582, 7992057, 8910292, 9305638, 9889102, 10385525 and 7 more]; NCF1 [PMID 10559253, 16099876, 18160398].
- RAC1 controls phosphorylation of MAP2K4 [PMID 7600582, 7992057, 8910292, 9305638, 9889102, 10385525 and 8 more]; MAP3K11 [PMID 8910292, 16253996]; MAP3K1 [PMID 7600581, 7600582, 7992057, 8910292, 9305638, 9487126 and 9 more]; MAPK8 [PMID 7600581, 7600582, 7652575, 8805275, 8878481, 8910292 and 50 more]; MAPK9 [PMID 8878481, 9362518, 10318845, 10748139, 11279271, 11389443 and 20 more]; PAK1 [PMID 8107774, 9764820, 10559936, 10791986, 10793146, 11689432 and 12 more]; PAK2 [PMID 7744004, 9535855, 18319301, 19628037].
- RAC1 controls transport of ABI1, WASF2 [PMID 11777939, 12181570, 14765121, 15039778, 15048123, 15657136 and 5 more]; ABI2, WASF1 [PMID 12181570, 19917258]; BRK1, CYFIP2, NCKAP1 [PMID 11777939, 12181570, 14765121, 15039778, 15048123, 15657136 and 6 more]; CDH1, CTNNA1, CTNNB1 [PMID 9694656, 10473551, 17502486]; MAP3K11 [PMID 8910292, 16253996]; STAT3 [PMID 11021801, 17178910]; STAT5A [PMID 17178910].
- RACGAP1 controls transport of STAT3 [PMID 11021801, 17178910]; STAT5A [PMID 17178910].
- Found in complexes with one another: CYBA, CYBB, NCF1, NCF2, RAC1 [PMID 14681455, 16326715, 24598074, 27048830].
- Found in complexes with one another: NOX1, NOXA1, NOXO1, RAC1.
- Found in complexes with one another: ARHGDIA, RAC1.
- Found in complexes with one another: IQGAP1, RAC1 [PMID 15572129].
- Found in complexes with one another: ACTR2, ACTR3, ARPC1B, ARPC2, ARPC3, ARPC4, ARPC5 [PMID 9359840, 14681455, 26655834, 32661131].
- Found in complexes with one another: ABI1, BRK1, CYFIP2, NCKAP1, WASF2 [PMID 15070726, 16155590].
- Found in complexes with one another: ABI2, BRK1, CYFIP2, NCKAP1, WASF1.
- Found in complexes with one another: CDH1, CTNNA1, CTNNB1 [PMID 11113628, 14718571, 14993280, 16038619, 16184169, 26701804].
- Found in complexes with one another: CDH1, CTNNB1, IQGAP1.
- Found in complexes with one another: BCAR1, CRK [PMID 11071869, 11146654, 17038317].

Genes (53): ABI1, ABI2, ACTR2, ACTR3, ARHGAP5, ARHGDIA, ARPC1B, ARPC2, ARPC3, ARPC4, ARPC5, ATF2, BCAR1, BRK1, CDH1, CFL1, CRK, CTNNA1, CTNNB1, CYBA, CYBB, CYFIP2, IQGAP1, IQGAP3, JUN, LIMK1, MAP2K3, MAP2K4, MAP2K6, MAP2K7, MAP3K1, MAP3K11, MAPK14, MAPK8, MAPK9, NCF1, NCF2, NCKAP1, NOX1, NOXA1, NOXO1, PAK1, PAK2, PIP5K1A, PIP5K1B, PIP5K1C, PLCB2, RAC1, RACGAP1, STAT3, STAT5A, WASF1, WASF2
Small molecules (5): 1,2-dihexadecanoyl-sn-glycerol-3-phosphate; Ca ++; Ceramide; GTP; sphingosine 1-phosphate